Schematic analysis of the regulatory pathways in BOO in AROM+/6J male mice
Molecular Mechanisms of Bladder Outlet Obstruction in Transgenic Male Mice Overexpressing Aromatase (Cyp19a1). Wei Lin, et al. Am J Pathol. 2011 Mar;178(3):1233-1244. PMC3070572, F4

A schematic analysis of the regulatory pathways in BOO in AROM+/6J male mice. The red arrow (pathway 1) indicates activation of the ERα pathway. Green arrows indicate the p-AKT/PTEN pathway (pathway 2). Arrow thickness indicates the intensity of the pathway activation (as explained in greater detail in the last paragraph of the Discussion section).

Text mining of the figure suggests these Homo sapiens genes: PTEN, PCNA, COL3A1
